Pathway figure: The mitochondrial isoform of phosphoenolpyruvate carboxykinase (PEPCK-M) and glucose homeostasis: has it been overlooked?
Paper: The mitochondrial isoform of phosphoenolpyruvate carboxykinase (PEPCK-M) and glucose homeostasis: has it been overlooked?. Romana Stark, et al. Biochim Biophys Acta. ;1840(4):1313-1330. PMC3943549, F4
Possible Homo sapiens genes, matched automatically to the figure's text: PCK1, LDHA, GAPDH, TWIST1, PAEP, LDHC, LDHB

Caption: Lactate as substrate generates NADH via lactate dehydrogenase (LDH) in the cytosol necessary for the glyceraldehyde-3-phosphate dehydrogenase (GAPDH) reaction of gluconeognesis (orange). Mitochondrial oxaloacetate (OAA) has four pathways to cytosolic phosphoenolpyruvate (PEP), whereas three are energetically preferable for gluconeogenesis: The PEPCK-M pathway (red) is the most direct pathway and uses mtGTP produced by succinyl-CoA synthetase (SCS-GTP) in the TCA cycle. The PEPCK-C/aspartate pathway (blue) uses mitochondrial (mtAAT) and cytosolic (cytAAT) transamination reactions via aspartate aminotransferase (AAT) and needs shuttling of glutamate and α-ketoglutarate to generate OAA in the cytosol. OAA is converted by PEPCK-C that hydrolyses cytosolic GTP for the production of cytosolic PEP. The PEPCK-C/malate pathway (green) uses mitochondrial (mtMDH) and cytosolic (cytMDH) malate dehydrogenase (MDH). Mitochondrial MDH converts OAA in malate and malate is transferred to the cytosol, where cytosolic MDH forms OAA. This creates an excess NADH oxidized by the glycerol-3-phosphate shuttle.
